Text mining of the figure suggests these Homo sapiens genes: TRAF2, TRAF6, TRADD, TRAF5, IRF3, TRAF3, TBK1, MAVS

Paper: PMC5625838
Pathway figure: Innate and Adaptive Immune Responses in Chronic HCV infection
